Organism: Homo sapiens

Regulation collected from pathway and interaction resources:
- ATM (Serine-protein kinase ATM) acts on [this gene product] [SPIKE; PMID 17525332]
- ATR (Serine/threonine-protein kinase ATR) acts on [this gene product] [HPRD, PhosphoSite, SPIKE, iPTMnet, phosphoELM; PMID 18077418]
- Phosphorylation at Thr7 by ATR [HPRD, PhosphoSite, phosphoELM]
- Binding partners, no direction known: ATXN1 [HPRD, SPIKE; PMID 16713569]

Intercellular roles and location: intracellular

Target: SUGP2
Identifier: Q8IX01
Protein name: SURP and G-patch domain-containing protein 2